MNXR100719: Hydroxysteroid (17-beta) dehydrogenase 4

Reaction: (24E)-3alpha,7alpha-dihydroxy-5beta-cholest-24-en-26-oyl-CoA (MNXM1104117) + NADP(+) (MNXM5) + H2O (WATER) = 3alpha,7alpha,12alpha,26-Tetrahydroxy-5beta-cholestane (MNXM1104148) + NADPH (MNXM738702)
Not balanced or not checked.

The same reaction in each source database:
- BiGG HSD17B42x_cho (Hydroxysteroid (17-beta) dehydrogenase 4): H+ + Nicotinamide adenine dinucleotide phosphate - reduced + 3alpha,7alpha,12alpha,26-Tetrahydroxy-5beta-cholestane = H2O H2O + Nicotinamide adenine dinucleotide phosphate + 3alpha,7alpha-Dihydroxy-5beta-cholest-24-enoyl-CoA
